ADRB3: innate immunity interactions
Curated in InnateDB. Organism: Homo sapiens.

- ADRB2 physically associates with ADRB3 (physical association). bioluminescence resonance energy transfer, epithelial cell, embryonic kidney cell line, PMID 15123695